2,4-Dichlorophenol (cpd01706) in ModelSEED biochemistry

formula C6H4Cl2O, charge 0, mass 162.0; SMILES Oc1ccc(Cl)cc1Cl; InChIKey HFZWRUODUSTPEG-UHFFFAOYSA-N

KEGG C02625; MetaCyc 24-DICHLOROPHENOL; ChEBI 16738

Formed in:
- O2 + 2-Oxoglutarate + 2,4-D => CO2 + Succinate + Glyoxalate + 2,4-Dichlorophenol (rxn03719, EC 1.14.11.-)
- O2 + 2-Oxoglutarate + (S)-(2,4-Dichlorophenoxy)propanoate => CO2 + Pyruvate + Succinate + 2,4-Dichlorophenol (rxn40274, EC 1.14.11.43)
- O2 + 2-Oxoglutarate + (R)-(2,4-Dichlorophenoxy)propanoate => CO2 + Pyruvate + Succinate + 2,4-Dichlorophenol (rxn40313)
Consumed in:
- NADPH + O2 + H+ + 2,4-Dichlorophenol => H2O + NADP + 3,5-Dichlorocatechol (rxn02807, EC 1.14.13.20)
- 2,4-Dichlorophenol + Donor-H2 <=> H+ + Cl- + p-Chlorophenol + Acceptor (rxn20867, EC 1.97.1.-)